Acute Erythroblastic Leukemia
Organism: Homo sapiens
Source: DisGeNet, disease

Members (4):
1. CAD, DHODH, EPOR, UMPS